Matrix Metalloproteinase-11 Promotes Early Mouse Mammary Gland Tumor Growth through Metabolic Reprogramming and Increased IGF1/AKT/FoxO1 Signaling Pathway, Enhanced ER Stress and Alteration in Mitochondrial UPR
Matrix Metalloproteinase-11 Promotes Early Mouse Mammary Gland Tumor Growth through Metabolic Reprogramming and Increased IGF1/AKT/FoxO1 Signaling Pathway, Enhanced ER Stress and Alteration in Mitochondrial UPR. Bing Tan, et al. Cancers (Basel). 2020 Sep;12(9):2357. PMC7565046, F6

Results of the algorithm to determine the expected metabolite level alterations (ADEMA) network analysis of NMR high resonance magic angle spinning (HRMAS) metabolomics profile of mammary gland tumors in mice: (A) between PyMTTg; MMP11Tg mice compared to PyMTTg; MMP11WT controls and (B) between PyMTTg; MMP11KO compared to PyMTTg; MMP11WT controls. The metabolites underlined and written with an arrow for each one indicate the metabolites that are predicted to increase and decrease in PyMTTg; MMP11Tg (A) or PyMTTg; MMP11KO (B). The metabolites in green are present in the mitochondria. GSH: reduced glutathione; GSSG: oxidized glutathione; DHAsc: dehydroascorbate; g-glutamyl-AA: g-glutamyl-amino acid; Gly: glycine; ACL: ATP citrate lyase; AA-CoA: acetoacetyl-CoA.
